H2BC14: pathway-derived functional interactions
Reactome functional interaction network. Organism: Homo sapiens.

H2BC14 is acted on by [catalysis] ATF2.
H2BC14 is functionally linked, without direction, to [same complex, shared input] CDC73, CTR9, LEO1, PAF1, RNF20, RNF40, RPS27A, RTF1, SKIC8, UBA52, UBB, UBC, UBE2A, UBE2B, WAC.